Receptor: Crhr2
Organism: Mus musculus
Protein name: Corticotropin-releasing hormone receptor 2

Ligands in cell-cell communication lists:
Crh (Corticotropin-releasing hormone): listed by Baccin 2020, Cain 2020, CellChatDB v2, CellTalkDB, ConnectomeDB2025, LIANA mouse consensus, NeuronChatDB, NicheNet v1, OmniPath ligrecextra, Skelly 2018, Yuzwa 2016; CRH signalling; secreted signaling; KEGG: mmu04080; Neuropeptide; inferred from the human pair; stimulation; secreted ligand; curators' verdict: not expressed; PMID 30109816, 11123370, 15450949, 8536644, 8243338, 23504413
Ucn (Urocortin): listed by Baccin 2020, Cain 2020, CellChatDB v2, CellTalkDB, ConnectomeDB2025, LIANA mouse consensus, NicheNet v1, OmniPath ligrecextra, Skelly 2018, Yuzwa 2016; UCN signalling; secreted signaling; KEGG: mmu04080; inferred from the human pair; stimulation; secreted ligand; curators' verdict: not expressed; PMID 21476084, 11123370, 11416224, 15450949, 8612563, 9423932, 10816663, 36335102, 32004470
Ucn2 (Urocortin-2): listed by Baccin 2020, Cain 2020, CellChatDB v2, CellTalkDB, ConnectomeDB2025, LIANA mouse consensus, NicheNet v1, OmniPath ligrecextra, Skelly 2018, Yuzwa 2016; UCN signalling; secreted signaling; KEGG: mmu04080; stimulation; secreted ligand; curators' verdict: not expressed; PMID 30465153, 21476084, 11226328, 11329063, 11416224, 15450949
Ucn3 (Urocortin-3): listed by Baccin 2020, Cain 2020, CellChatDB v2, CellTalkDB, ConnectomeDB2025, LIANA mouse consensus, NicheNet v1, OmniPath ligrecextra, Skelly 2018, Yuzwa 2016; UCN signalling; secreted signaling; KEGG: mmu04080; stimulation; secreted ligand; curators' verdict: not expressed; PMID 30465153, 21476084, 11416224, 15450949, 11329063
Adcyap1 (Pituitary adenylate cyclase-activating polypeptide): listed by NicheNet v1; predicted
Adm (Pro-adrenomedullin): listed by NicheNet v1; predicted
Adm2 (Protein ADM2): listed by NicheNet v1; predicted
App (Amyloid-beta precursor protein): listed by NicheNet v1; predicted
Avp (Vasopressin-neurophysin 2-copeptin): listed by NicheNet v1; predicted
Calca (Calcitonin gene-related peptide 1): listed by NicheNet v1; predicted
Calcb (Calcitonin gene-related peptide 2): listed by NicheNet v1; predicted
Cga (Glycoprotein hormones alpha chain): listed by NicheNet v1; predicted
Fshb (Follitropin subunit beta): listed by NicheNet v1; predicted
Gcg (Pro-glucagon): listed by NicheNet v1; predicted
Ghrh (Somatoliberin): listed by NicheNet v1; predicted
Gip (Gastric inhibitory polypeptide): listed by NicheNet v1; predicted
Iapp (Islet amyloid polypeptide): listed by NicheNet v1; predicted
Insl3 (Insulin-like 3): listed by NicheNet v1; predicted
Lhb (Lutropin subunit beta): listed by NicheNet v1; predicted
Nps (Neuropeptide S): listed by NicheNet v1; predicted
Pomc (Pro-opiomelanocortin): listed by NicheNet v1; predicted
Pth (Parathyroid hormone): listed by NicheNet v1; predicted
Pth2 (Tuberoinfundibular peptide of 39 residues): listed by NicheNet v1; predicted
Pthlh (Parathyroid hormone-related protein): listed by NicheNet v1; predicted
Rln1 (Prorelaxin 1): listed by NicheNet v1; predicted
Rln3 (Relaxin-3): listed by NicheNet v1; predicted
Sct (Secretin): listed by NicheNet v1; predicted
Slc50a1 (Sugar transporter SWEET1): listed by ConnectomeDB2025; inferred from the human pair; PMID 11329063
Tshb (Thyrotropin subunit beta): listed by NicheNet v1; predicted
Vip (VIP peptides): listed by NicheNet v1; predicted